Hepatocyte size enabled by ftcd Drer
GO-CAM causal activity model. Organism: Danio rerio.
Gene products: ftcd

Activities:
1. activity of ftcd [mutant phenotype: PMID 34941873]
   is causally upstream of or within hepatocyte homeostasis [mutant phenotype: PMID 34941873]